Tricarboxylic acid cycle in Salmonella typhi

Class: Carbohydrate metabolism

Member: Succinate dehydrogenase cytochrome b556 subunit, gene sdhC (STY0775), UniProt P63726
  Cofactors: heme
  Location: Cell inner membrane; Multi-pass membrane protein
  Function: Membrane-anchoring subunit of succinate dehydrogenase (SDH).

Sub-pathway: (S)-malate from fumarate
Step 1 of 1: Fumarate hydratase class II, gene fumC (STY1653), UniProt Q8Z6R6, EC 4.2.1.2
  (S)-malate = fumarate + H2O [RHEA:12460]
  Location: Cytoplasm
  Function: Involved in the TCA cycle. Catalyzes the stereospecific interconversion of fumarate to L-malate.
  Evidence for the pathway: by sequence model

Sub-pathway: isocitrate from oxaloacetate
Step 2 of 2: 2-methylcitrate dehydratase, gene prpD (STY0402), UniProt Q8Z903, EC 4.2.1.79, 4.2.1.3
  (2S,3S)-2-methylcitrate = 2-methyl-cis-aconitate + H2O [RHEA:17725]
  citrate = D-threo-isocitrate [RHEA:10336]
  Function: Involved in the catabolism of short chain fatty acids (SCFA) via the tricarboxylic acid (TCA)(acetyl degradation route) and via the 2-methylcitrate cycle I (propionate degradation route). Catalyzes the dehydration of 2-methylcitrate (2-MC) to yield the cis isomer of 2-methyl-aconitate. Could also catalyze the dehydration of citrate and the hydration of cis-aconitate.
  Evidence for the pathway: by similarity

Sub-pathway: succinate from succinyl-CoA (ligase route)
Step 1 of 1: Succinate--CoA ligase [ADP-forming] subunit beta, gene sucC (STY0781), UniProt P66870, EC 6.2.1.5
  succinyl-CoA + ADP + phosphate => succinate + ATP + CoA [RHEA:17661]
  succinyl-CoA + GDP + phosphate => GTP + succinate + CoA [RHEA:22120]
  Cofactors: Mg(2+)
  Evidence for the pathway: by sequence model
